Organism: Mus musculus
Source: MouseCyc (gene list; steps from MetaCyc)

Reaction steps:
1. 2 (2E,6E)-farnesyl diphosphate => presqualene diphosphate + diphosphate (EC 2.5.1.103)
2. presqualene diphosphate + NAD(P)H + H+ => squalene + NAD(P)+ + diphosphate (EC 2.5.1.21)
3. squalene + dioxygen + a reduced [NADPH-hemoprotein reductase] => (3S)-2,3-epoxy-2,3-dihydrosqualene + H2O + an oxidized [NADPH-hemoprotein reductase] (EC 1.14.14.17)
4. (3S)-2,3-epoxy-2,3-dihydrosqualene => lanosterol (EC 5.4.99.7)
5. lanosterol + a reduced [NADPH-hemoprotein reductase] + dioxygen => 14-hydroxylanosterol + an oxidized [NADPH-hemoprotein reductase] + H2O (EC 1.14.13.70)
6. 14-hydroxylanosterol + a reduced [NADPH-hemoprotein reductase] + dioxygen => 14-oxolanosterol + an oxidized [NADPH-hemoprotein reductase] + 2 H2O (EC 1.14.13.70)
7. 14-oxolanosterol + a reduced [NADPH-hemoprotein reductase] + dioxygen => 4,4-dimethyl-cholesta-8,14,24-trienol + an oxidized [NADPH-hemoprotein reductase] + H2O + formate + H+ (EC 1.14.13.70)
8. 4,4-dimethyl-cholesta-8,14,24-trienol + NADPH + H+ => 4,4-dimethylzymosterol + NADP+ (EC 1.3.1.70)
9. 4,4-dimethylzymosterol + 2 ferrocytochrome b5 + dioxygen + 2 H+ => 4α-hydroxymethyl-4β-methyl-5α-cholesta-8,24-dien-3β-ol + 2 ferricytochrome b5 + H2O (EC 1.14.13.72)
10. 4α-hydroxymethyl-4β-methyl-5α-cholesta-8,24-dien-3β-ol + 2 ferrocytochrome b5 + dioxygen + 2 H+ => 4α-formyl-4β-methyl-5α-cholesta-8,24-dien-3β-ol + 2 ferricytochrome b5 + 2 H2O (EC 1.14.13.72)
11. 4α-formyl-4β-methyl-5α-cholesta-8,24-dien-3β-ol + 2 ferrocytochrome b5 + dioxygen + H+ => 4α-carboxy-4β-methyl-5α-cholesta-8,24-dien-3β-ol + 2 ferricytochrome b5 + H2O (EC 1.14.13.72)
12. 4α-carboxy-4β-methyl-5α-cholesta-8,24-dien-3β-ol + NAD(P)+ => 3-dehydro-4-methylzymosterol + NAD(P)H + CO2 (EC 1.1.1.170)
13. H+ + 3-dehydro-4-methylzymosterol + NADPH => 4α-methyl-zymosterol + NADP+ (EC 1.1.1.270)
14. 4α-methyl-zymosterol + 2 ferrocytochrome b5 + dioxygen + 2 H+ => 4α-hydroxymethyl-5α-cholesta-8,24-dien-3β-ol + 2 ferricytochrome b5 + H2O (EC 1.14.13.72)
15. 4α-hydroxymethyl-5α-cholesta-8,24-dien-3β-ol + 2 ferrocytochrome b5 + dioxygen + 2 H+ => 4α-formyl-5α-cholesta-8,24-dien-3β-ol + 2 ferricytochrome b5 + 2 H2O (EC 1.14.13.72)
   follows step 10
16. 4α-formyl-5α-cholesta-8,24-dien-3β-ol + 2 ferrocytochrome b5 + dioxygen + H+ => 4α-carboxy-5α-cholesta-8,24-dien-3β-ol + 2 ferricytochrome b5 + H2O (EC 1.14.13.72)
17. 4α-carboxy-5α-cholesta-8,24-dien-3β-ol + NAD(P)+ => zymosterone + NAD(P)H + CO2 (EC 1.1.1.170)
18. H+ + zymosterone + NADPH => zymosterol + NADP+ (EC 1.1.1.270)
19. zymosterol => 5α-cholesta-7,24-dien-3β-ol (EC 5.3.3.5)
20. 5α-cholesta-7,24-dien-3β-ol + NADPH + H+ => lathosterol + NADP+ (EC 1.3.1.72)
21. lathosterol + 2 ferrocytochrome b5 + dioxygen + 2 H+ => 7-dehydrocholesterol + 2 ferricytochrome b5 + 2 H2O (EC 1.14.19.20)
22. 7-dehydrocholesterol + NADPH + H+ => cholesterol + NADP+ (EC 1.3.1.21)

Genes (12): Cyp51, Msmo1, Hsd17b7, Ebp, Dhcr24, Dhcr7, Sqle, Fdft1, Tm7sf2, Sc5d, Nsdhl, Lss

This is the pathway cholesterol biosynthesis I

Identifier: PWY66-341
Pathway class: Sterol Biosynthesis
Sub-pathways: lanosterol biosynthesis; epoxysqualene biosynthesis
Linked pathways: (2E,6E)-farnesyl diphosphate -> trans, trans-farnesyl diphosphate biosynthesis
Expected taxonomic range: Metazoa
References: PMID 9291139, 4404598, 6946726, 12137537, 5319508, 1519268, 6027261, 2007571, 7228857, 11969204, 240818, 1967820, 12668600, 3997841, 3949790, 10441607, 12829805, 4383278, 4394229, 4394228, 4398294, 6444198, 2422166, 4401584, 3597431, 6810750, 3514778, 4387005, 10651635, 10521476, 6208195, 11111073, 11519011, 5438357

Summary (from the reference record of this pathway):
Cholesterol is an important structural component of eukaryotic cell membranes. It is also a precursor of steroid hormones and bile acids. The impact of cholesterol and its regulation on human health is well known. Its role in arteriosclerosis, and drug therapy for this process, has been extensively studied (reviewed in [PMID 10441607]). Nobel prizes in Physiology or Medicine were awarded to Konrad Bloch in 1963 and to M. S. Brown and J. L. Goldstein in 1985 for their work on the metabolism and regulation of cholesterol. Several interesting historical reviews detail the discovery of cholesterol and work leading to the elucidation of its structure and function [PMID 5319508, 1519268, 11111073].

The first nine reactions of cholesterol biosynthesis are described in the mevalonate pathway. Mevalonate is the precursor of isoprenoids, which are involved in the biosynthesis of many classes of compounds in addition to cholesterol. As shown in the mevalonate pathway, the cholesterol molecule is formed from acetate units (reviewed in [PMID 5319508]). The acetate units are joined in a series of reactions to form farnesyl pyrophosphate, a branch point for the biosynthesis of other isoprenoid compounds such as ubiquinone, dolichol, and farnesylated proteins (see trans, trans-farnesyl diphosphate biosynthesis). The mevalonate pathway is highly regulated, as reviewed in [PMID 1967820]. HMG-CoA reductase from the mevalonate pathway is the rate-determining enzyme for the entire pathway from acetate to cholesterol. This enzyme is the target for the well-known cholesterol-lowering statin drugs (reviewed in [PMID 10441607]).

Farnesyl-diphosphate farnesyltransferase (squalene synthase) is the first specific enzyme in cholesterol biosynthesis. It catalyzes a 2-step reaction involving a "head-to-head" condensation of two molecules of farnesyl pyrophosphate to form presqualene pyrophosphate [Rilling69, Altman71, Corey76]. Presqualene pyrophosphate is then reduced to squalene. Details of the enzymatic reaction mechanism, which involves carbocation intermediates, have been described [PMID 12137537]. The importance of squalene synthase has been demonstrated in squalene synthase knockout mice, which results in embryonic lethality and retardation of development [PMID 10521476]. Squalene epoxidase (monooxygenase) catalyzes oxygen-dependent epoxidation of squalene [PMID 5438357]. Oxidosqualene cyclase (lanosterol synthase) catalyzes its remarkable cyclization, in a single reaction, to form lanosterol [PMID 6027261]. This cyclization mechanism was proposed by several researchers, but the correct structure was determined by R. B. Woodward and K. Bloch [Woodward53], and reviewed in [PMID 5319508].

The enzymology of the multistep conversion of lanosterol to cholesterol was largely determined in rat liver by J. L. Gaylor and coworkers (reviewed in [PMID 11969204]). The human pathway is therefore inferred from this work. The order of some of the reactions in this pathway may vary. The pathway shown here represents the reactions in a frequently published order, updated as follows. The last three reactions, as illustrated in two reviews ( [PMID 11969204]), have more recently been reordered as shown here ( [PMID 9291139], in [PMID 11519011], and reviewed in [PMID 11969204]). Previously, the isomerase reaction was followed by the Δ5-desaturase, the Δ7-reductase (producing desmosterol) and the Δ24-reductase, producing cholesterol (as shown by clicking on the pathway link above that leads to pathway cholesterol biosynthesis III (via desmosterol)) (reviewed in [PMID 11969204], in [Salway04]). In the pathway shown here, the isomerase reaction is followed by the Δ24-reductase, the Δ5-desaturase and the Δ7-reductase, producing cholesterol. Desmosterol is not shown. This reordering is based on substrate specificity studies of the Δ24 reductase [PMID 9291139]. However, the Δ24 double bond reduction can also occur at other times, using other intermediates as substrates [PMID 9291139]. This is evidenced by the genetic disorder desmosterolosis. In this disorder, patients have elevated levels of desmosterol in their plasma and tissues due to mutations in the Δ24-reductase gene [PMID 11519011]. Another route involves reduction of the Δ24 double bond at the point of lanosterol and leads to the production of 24,25-dihydrolanosterol. Metabolism of this compound is shown by clicking on the pathway link above that leads to pathway cholesterol biosynthesis II (via 24,25-dihydrolanosterol).

The lanosterol-to-cholesterol conversion involves the oxidative removal of three methyl groups, reduction of double bonds, and migration of the lanosterol double bond to a new position in cholesterol (in [PMID 3997841] and reviewed in [PMID 11969204]). Unlike the mostly cytosolic reactions of the mevalonate pathway, the reactions shown here are catalyzed by membrane-bound enzymes (reviewed in [PMID 11969204]). In rat liver, they have been localized in the endoplasmic reticulum [PMID 3597431]. Solubilization and characterization of these enzymes had to be achieved before this segment of the pathway could be determined, as reviewed in [PMID 11969204]. Human genes have been identified for all the enzymes in this pathway and human disorders of cholesterol metabolism have been associated with genetic defects in most of these enzymes. Mouse models also exist for several of these human disorders ( [PMID 12829805] and reviewed in [PMID 12668600]).

In the pathway shown here, the first of the three methyl groups, the 14α methyl group, is removed from lanosterol by a cytochrome P450 isozyme [PMID 6208195]. The reaction proceeds through alcohol and aldehyde intermediates [PMID 3514778]. This is followed by decarbonylation with formate release, and Δ14 double bond formation. Details of this reaction mechanism have been published and involve formation of a formyl ester intermediate (not shown), suggesting a Bayer-Villiger reaction mechanism ( [PMID 2007571], and reviewed in [PMID 11969204]). The resulting Δ14 double bond of the conjugated diene is then reduced by an NADPH-dependent reductase [PMID 6444198].

Another multienzyme complex, C4 methyl sterol oxidase, removes the second (4α) and third (4β) methyl groups in a sequential oxidative series of reactions that include carboxylic acid intermediates [PMID 4394229, 4398294, 4383278, 4394228]. This enzyme is not a cytochrome P450. It utilizes cytochrome b5 as an electron carrier [PMID 3949790, 7228857]. The first of the two decarboxylation reactions is accompanied by epimerization of the 4β methyl group to the 4α position [PMID 4401584]. Thus, after subsequent reduction, the remaining methyl group is in the 4α orientation for further stereospecific oxidation by this enzyme ( [PMID 240818] and in reviews [PMID 11969204, 6810750]).

Following decarboxylation, a 3-ketosteroid intermediate is formed and is reduced by 3-ketosteroid reductase [PMID 4387005, 6946726]. The final demethylated intermediate then undergoes isomerization of the Δ8(9) double bond, which moves to the Δ7(8) position of the sterol B-ring [PMID 4404598, 2422166]. The Δ24-reductase then catalyzes reduction of the side chain double bond [PMID 9291139]. The Δ5-desaturase is a multienzyme system utilizing cytochrome b5 as an electron carrier. It catalyzes formation of the Δ5 double bond to form 7-dehydro-cholesterol ( [PMID 3949790, 3997841], and in [PMID 10651635]). The terminal enzyme of the pathway reduces the Δ7 double bond to form cholesterol [Lee97c].

Acknowledgment: We thank Drs. Anne Venturelli and Ripudaman Malhotra, SRI International, for their help in providing chemical names for many of the intermediates shown in this pathway.
